CDC3, septin CDC3 (Saccharomyces cerevisiae S288c)

Lipid-related gene in the LIPID MAPS Proteome Database (LMP006886). Gene ID 851024. UniProt P32457.

Synonyms: -
Function: Septins are GTPases involved in cytokinesis that assemble early in the cell cycle as a patch at the incipient bud site and form a ring approximate 15 minutes before bud emergence, which transforms into an hour-glass shaped collar of cortical filaments that spans both sides of the mother-bud neck. This collar persists until just before cytokinesis, when it splits into two rings that occupy opposite sides of the neck. The septins at the bud neck serve as a structural scaffold that recruits different components involved in diverse processes at specific stages during the cell cycle. Many proteins bind asymmetrically to the septin collar. The septin assembly is regulated by protein kinases GIN4 and/or CLA4. May act by recruiting MYO1 and HOF1, a protein involved in septation, to the site of cleavage. Septins are also involved in cell morphogenesis, bud site selection, chitin deposition, cell cycle regulation, cell compartmentalization and spore wall formation.
Ptm: Phosphorylated by CDC28. Phosphorylation at the end of G1 may facilitate initiation of a new cell cycle by promoting disassembly of the obsolete septin ring from the previous cell cycle. {ECO:0000269 PubMed:12429908, ECO:0000269 PubMed:15665377, ECO:0000269 PubMed:17287358, ECO:0000269 PubMed:18407956, ECO:0000269 PubMed:19779198}.
Ptm: Sumoylated during mitosis on the mother cell side of the bud neck by UBC9/SIZ1. Sumoylation probably plays a central role in regulating septin ring disassembly during the cell cycle. {ECO:0000269 PubMed:10579719, ECO:0000269 PubMed:11587849, ECO:0000269 PubMed:15166219, ECO:0000269 PubMed:15542864}.
Similarity: Belongs to the TRAFAC class TrmE-Era-EngA-EngB-Septin- like GTPase superfamily. Septin GTPase family
Similarity: Belongs to the TRAFAC class TrmE-Era-EngA-EngB-Septin- like GTPase superfamily. Septin GTPase family. {ECO:0000305}.
Similarity: Contains 1 septin-type G (guanine nucleotide-binding) domain
Similarity: Contains 1 septin-type G (guanine nucleotide-binding) domain. {ECO:0000305}.
Subcellular Location: Membrane; Peripheral membrane protein. Bud neck. Note=Present at the bud neck during cell division. Probably interacts with phosphoinosides such as phosphatidylinositol 4- phosphate or phosphatidylinositol 5-phosphate.
Subunit: Component of the septin complex which consists of CDC3, CDC10, CDC11, CDC12 and probably SHS1 and rearranges to a cortical collar of highly ordered filaments at the mother-bud-neck. A complex formed by CDC3, CDC10, CDC11 and CDC12 is capable of forming long filaments in vitro and the components seem to be present in a 2:2:2:2 arrangement in vivo. The filaments are proposed to be formed by the end-to-end polymerization of CDC3- CDC12-CDC11 complexes with CDC10 serving as a bridge to bundle the polymers into paired filaments. Component of the GIN4 complex composed of at least BNI5, CDC3, CDC10, CDC11, CDC12, GIN4, NAP1 and SHS1. Self-associates. Interacts with SIZ1 and SYP1. {ECO:0000269 PubMed:11587849, ECO:0000269 PubMed:12058072, ECO:0000269 PubMed:12665577, ECO:0000269 PubMed:18791237, ECO:0000269 PubMed:9813094}.
GO function: 1-phosphatidylinositol binding (IDA); GTP binding (IDA); structural molecule activity (IDA)
GO process: maintenance of cell polarity (IC); mitotic cytokinesis (IDA); septin ring assembly (IMP); septin ring disassembly (IMP)
GO component: ascospore wall (IDA); cellular bud neck septin ring (IDA); mating projection base (IDA); prospore membrane (IDA); septin complex (IDA); septin filament array (IDA)
Domains: Cell_div_GTP-bd; P-loop containing nucleoside triphosphate hydrolase; Septin